Reaction: dTDP-3-dehydro-4,6-dideoxy-alpha-D-glucose (MNXM1101297) + 5'-deoxyadenosine (MNXM1103313) + NH4(+) (MNXM729302) + L-methionine (MNXM738804) + Acceptor (MNXM8975) = dTDP-4-amino-4,6-dideoxy-alpha-D-glucose (MNXM114266) + S-adenosyl-L-methionine (MNXM1363767) + a reduced two electron carrier (MNXM36)
Not balanced or not checked.

The same reaction in each source database:
- MetaCyc: S-adenosyl-L-methionine + dTDP-viosamine + a reduced two electron carrier => dTDP-3-dehydro-4,6-deoxy-alpha-D-glucose + ammonium + L-methionine + 5'-deoxyadenosine + an oxidized electron carrier + H+
- ModelSEED: S-Adenosyl-L-methionine + dTDP-4-amino-4,6-dideoxy-D-glucose + Donor-H2 = NH3 + L-Methionine + H+ + 5'-Deoxyadenosine + Acceptor + dTDP-3-oxo-3,4,6-trideoxy-alpha-D-glucopyranose

Names: DesII; RXN-12769.c; dTDP-4-amino-4,6-dideoxy-D-glucose deaminase; dTDP-4-amino-4,6-dideoxy-D-glucose ammonia-lyase
EC numbers: 4.3.1.-; 4.3.1.30 (dTDP-4-amino-4,6-dideoxy-D-glucose ammonia-lyase)
Source identifiers: MetaCyc RXN-12769, ModelSEED rxn23169
MetaNetX MNXR117743
